Pathway figure: Representation of the genes in glycolysis, pentose phosphate pathway, and the TCA cycle
Paper: Identifying the Growth Modulon of Corynebacterium glutamicum. Thorsten Haas, et al. Front Microbiol. 2019;10:974. PMC6517550, FIGURE 7
Text mining of the figure suggests these Homo sapiens genes: NF2, ACTA1, ENO1, ENO3, ENO4, PRKG1, ENO2, PTCRA, PHKA2, RPE, FBXO3, TKT, FBP1, SDHD

Caption: Representation of the genes in glycolysis, pentose phosphate pathway, and the TCA cycle. Genes identified as part of the growth modulon are highlighted in green and blue according to their gene expression profile. No genes of these pathways were found to exhibit the expression profiles of cluster 2 or 4.
